CLEC1A (Homo sapiens): relations recorded in Comparative Toxicogenomics Database

CLEC1A is affected by Zinc deficiency [PMID 18356318]; all-trans-retinoic acid [PMID 33167477]; benzo[a]pyrene [PMID 27901495]; beta-naphthoflavone [PMID 32858204]; bisphenol A [PMID 31601247, 31715268]; cobalt dichloride [PMID 19320972]; fulvestrant [PMID 31601247]; pioglitazone [PMID 30031879]; valproic acid [PMID 37505509].